A lipid-related gene of Rattus norvegicus (LIPID MAPS Proteome Database).

Summary: hydrolase that is inducible by peroxisome proliferators; may have a role in lipid metabolism [RGD, Feb 2006]
KEGG pathways: Biosynthesis of unsaturated fatty acids; Fatty acid elongation; Metabolic pathways; Ovarian steroidogenesis
GO function: thiolester hydrolase activity (IEA)
GO process: acyl-CoA metabolic process (IEA)
Domains: Acyl-CoA thioester hydrolase/bile acid-CoA amino acid N-acetyltransferase; Acyl-CoA thioesterase, long chain; Alpha/Beta hydrolase fold; BAAT/Acyl-CoA thioester hydrolase C-terminal

Name of this entry: Acot2, acyl-CoA thioesterase 2 (Rattus norvegicus).